MNXR145037: glycogen phosphorylase

Reaction: alpha-D-glucose 1-phosphate = Glycogen + phosphate
Not balanced or not checked.
Compounds:
- alpha-D-glucose 1-phosphate (MNXM1364214; chebi:58601), C6H11O9P, charge -2, SMILES O=P([O-])([O-])O[C@H]1O[C@H](CO)[C@@H](O)[C@H](O)[C@H]1O
- Glycogen (MNXM738131; keggC:C00182), C24H42O21, charge 0, SMILES OC[C@H]1O[C@H](OC[C@H]2O[C@H](O[C@H]3[C@H](O)[C@@H](O)[C@@H](O)O[C@@H]3CO)[C@H](O)[C@@H](O)[C@@H]2O[C@H]2O[C@H](CO)[C@@H](O)[C@H](O)[C@H]2O)[C@H](O)[C@@H](O)[C@@H]1O
- phosphate (MNXM9; chebi:43474), HO4P, charge -2, SMILES [H]OP(=O)([O-])[O-]
EC numbers: 2.4.1.1 (glycogen phosphorylase)

The same reaction in each source database:
- ModelSEED rxn13299 (glycogen phosphorylase; GLCP; phosphorylase): Phosphate + Glycogen = Glucose-1-phosphate
- ModelSEED rxn34221 (phosphorylase; R_GLCPh; glycogen phosphorylase): Phosphate + Glycogen = Glucose-1-phosphate
